MNXR186804: reaction in the MetaNetX namespace

Reaction: apo-NifQ + ADP + NifEN-M-cluster + phosphate + H2O = holo-NifQ + (2R)-homocitrate + ATP + NifEN-L-clutser
Not balanced or not checked.
Compounds:
- apo-NifQ (MNXM1101042; seedM:cpd36562)
- ADP (MNXM40333; chebi:456216), C10H12N5O10P2, charge -3, SMILES NC1=NC=NC2=C1N=CN2[C@@H]1O[C@H](COP(=O)([O-])OP(=O)([O-])[O-])[C@@H](O)[C@H]1O
- NifEN-M-cluster (MNXM744225; seedM:cpd36404)
- phosphate (MNXM9; chebi:43474), HO4P, charge -2, SMILES [H]OP(=O)([O-])[O-]
- H2O (WATER; mnx:WATER), H2O, charge 0, SMILES [H]O[H]
- holo-NifQ (MNXM1101062; seedM:cpd36674)
- (2R)-homocitrate (MNXM1363997; chebi:58884), C7H7O7, charge -3, SMILES O=C([O-])CC[C@@](O)(CC(=O)[O-])C(=O)[O-]
- ATP (MNXM3; chebi:30616), C10H12N5O13P3, charge -4, SMILES NC1=NC=NC2=C1N=CN2[C@@H]1O[C@H](COP(=O)([O-])OP(=O)([O-])OP(=O)([O-])[O-])[C@@H](O)[C@H]1O
- NifEN-L-clutser (MNXM744317; seedM:cpd36910)

The same reaction in each source database:
- ModelSEED rxn46311: ATP + Homocitrate + holo-NifQ + NifEN-L-clutser = H2O + ADP + Phosphate + NifEN-M-cluster + apo-NifQ
